Relations of Homo sapiens SYCP2 in Comparative Toxicogenomics Database, through Pathway Commons
Pathway Commons computed the links between genes from records about chemicals. Many just mean that two genes share a chemical or a treatment in the cited papers.

SYCP2 is affected by 17beta-estradiol [PMID 21185374, 31614463]; 2,3,7,8-tetrachlorodibenzodioxine [PMID 19574409]; 3-methylcholanthrene [PMID 20348232]; BKM120 [PMID 36139627]; Glyphosate [PMID 31874349]; N(alpha)-methyl-L-tryptophan [PMID 31054353]; aflatoxin M1 [PMID 30928695]; aristolochic acid A [PMID 33212167]; benzo[a]pyrene [PMID 27901495]; butanal [PMID 26079696]; clothianidin [PMID 29044138]; curcumin [PMID 18421014]; cypermethrin [PMID 27704156]; potassium chromate [PMID 22714537]; sodium arsenite [PMID 34032870]; sotorasib [PMID 36139627]; thimerosal [PMID 27188386]; trametinib [PMID 36139627]; valproic acid [PMID 29154799].
SYCP2 is in a complex with AHR.